Dicer’s role as an antiviral: still an enigma
Dicer’s role as an antiviral: still an enigma. Christopher R. MacKay, et al. Curr Opin Immunol. ;0:49-55. PMC3932008, F2

A. Dicer is the key miRNA-producing enzyme and affects innate signaling pathways via its role in miRNA production.B. Dicer can process virus-derived RNA and feed it into the RNAi pathway, resulting in direct interference of viral transcripts or viral genomes. Dicer is known to cleave dsRNA and Dicer-cleavage products have been found in cells infected with various viruses.C. Dicer functions as part of larger viral-RNA bound detection complex along with the RLRs. These proteins all have helicase domains that bind to dsRNA. By forming a complex with RLRs, Dicer may enhance their antiviral effects.RISC, RNA-induced silencing complex; LGP2, laboratory of genetics and physiology-2; IFN, interferon.

Text mining of the figure suggests these Homo sapiens genes: DICER1, SCPEP1, DHX58, IFNA1
